Network analysis obtained from Ingenuity Pathway Analysis (IPA) of aberrantly (p ≤ 0.05) regulated proteins between recurrence (R) and recurrence-free (RF) patients
Downregulation of antigen presentation-associated pathway proteins is linked to poor outcome in triple-negative breast cancer patient tumors. Martin H. Pedersen, et al. Oncoimmunology. 2017;6(5):e1305531. PMC5468003, F4

Network analysis obtained from Ingenuity Pathway Analysis (IPA) of aberrantly (p ≤ 0.05) regulated proteins between recurrence (R) and recurrence-free (RF) patients. Official gene symbols and relative expression values for each protein are depicted. For detailed information on aberrantly regulated proteins see Table S3.
